carlactone synthase (CCD8, UniProt Q8VY26)

Organism: Arabidopsis thaliana
Cofactors: Fe2+
EC: 1.13.11.69

Function:
Carlactone synthase is also known as 10'-apo-β-carotenal 13,14-cleaving dioxygenase or carotenoid cleavage dioxygenase 8 (CCD8). The enzyme is located in the chloroplast and catalyzes the third reaction in the 5-deoxystrigol biosynthesis whereby 9-cis-10'-apo-beta-carotenal is converted to carlactone. It requires Fe2+ as a cofactor.

Reactions catalysed:
9-cis-10'-apo-β-carotenal + 2 Oxygen => carlactone + (2E,4E,6E)-7-hydroxy-4-methylhepta-2,4,6-trienal